Glycine regulon
Ralstonia eutropha JMP134, RegPrecise 3

Biological process: Glycine metabolism
Effector: Glycine
Regulator family: RF00504
Regulog: Glycine - Ralstonia
Regulator type: RNA regulatory element
Size: 6 genes in 2 operons
Method: comparative genomics reconstruction; positions are relative to the first gene's start codon

Regulated operons:
Operon gcvT-gcvH-gcvP-yrbG-sdaA
  Element: GCATCCGACCGGGAG... at -329 (score 47); TGCCGCACTCTGGAG... at -219 (score 39.2)
  gcvT (Reut_A3329): Aminomethyltransferase (glycine cleavage system T protein) (EC 2.1.2.10)
  gcvH (Reut_A3330): Glycine cleavage system H protein
  gcvP (Reut_A3331): Glycine dehydrogenase [decarboxylating] (glycine cleavage system P protein) (EC 1.4.4.2)
  yrbG (Reut_A3332): Hypothetical protein
  sdaA (Reut_A3333): L-serine dehydratase (EC 4.3.1.17)
Operon dadA
  Element: GCGACCTCGCAGGAG... at -241 (score 40.3); AGTACAGATCTGGAG... at -142 (score 46.8)
  dadA (Reut_B3726): D-amino acid dehydrogenase small subunit (EC 1.4.99.1)
